6S methyltransferase complex
Homo sapiens, CORUM

Functions: protein binding; cytoplasm; protein-containing complex assembly
Purification: cosedimentation through density gradient
Reference: PMID 11713266

Subunits (3):
- SNRPD3 (small nuclear ribonucleoprotein D3 polypeptide): Small nuclear ribonucleoprotein Sm D3
- SNRPD1 (small nuclear ribonucleoprotein D1 polypeptide): Small nuclear ribonucleoprotein Sm D1
- CLNS1A (chloride nucleotide-sensitive channel 1A): Methylosome subunit pICln
